A lipid-related gene of Rattus norvegicus (LIPID MAPS Proteome Database).

Summary: This locus has a highly complex imprinted expression pattern. It gives rise to maternally, paternally, and biallelically expressed transcripts that are derived from four alternative promoters and 5' exons. Some transcripts contain a differentially methylated region (DMR) at their 5' exons, and this DMR is commonly found in imprinted genes and correlates with transcript expression. In addition, one of the transcripts contains a second overlapping ORF, which encodes a structurally unrelated protein - Alex. Alternative splicing of downstream exons is also observed, which results in different forms of the stimulatory G-protein alpha subunit, a key element of the classical signal transduction pathway linking receptor-ligand interactions with the activation of adenylyl cyclase and a variety of cellular reponses. Multiple transcript variants have been found for this gene. [provided by RefSeq, Apr 2009]
Ptm: Binds keratan sulfate chains
Ptm: May be proteolytically processed to give rise to a number of active peptides
Similarity: Belongs to the NESP55 family
Subcellular Location: Cytoplasmic vesicle, secretory vesicle, synaptic vesicle {ECO:0000250}. Secreted . Note=Neuroendocrine secretory granules
KEGG pathways: Adrenergic signaling in cardiomyocytes; Alcoholism; Amoebiasis; Amphetamine addiction; Bile secretion; Calcium signaling pathway; cAMP signaling pathway; Chagas disease (American trypanosomiasis); Circadian entrainment; Cocaine addiction; Dilated cardiomyopathy; Dopaminergic synapse; Endocrine and other factor-regulated calcium reabsorption; Estrogen signaling pathway; Gap junction; Gastric acid secretion; Glutamatergic synapse; GnRH signaling pathway; Inflammatory mediator regulation of TRP channels; Insulin secretion; Long-term depression; Melanogenesis; Morphine addiction; Ovarian steroidogenesis; Oxytocin signaling pathway; Pancreatic secretion; Platelet activation; Rap1 signaling pathway; Salivary secretion; Serotonergic synapse; Taste transduction; Thyroid hormone synthesis; Vascular smooth muscle contraction; Vasopressin-regulated water reabsorption
GO function: alpha-tubulin binding (IDA); beta-2 adrenergic receptor binding (IPI); corticotropin-releasing hormone receptor 1 binding (IPI); D1 dopamine receptor binding (IPI); G-protein alpha-subunit binding (IPI); G-protein beta/gamma-subunit complex binding (IBA); G-protein beta-subunit binding (IDA); GTPase activity (IBA); GTP binding (IDA); insulin-like growth factor receptor binding (IPI); ionotropic glutamate receptor binding (IPI); mu-type opioid receptor binding (IDA); protein domain specific binding (IPI); signal transducer activity (IDA)
GO process: adenylate cyclase-activating G-protein coupled receptor signaling pathway (IDA); calcium ion homeostasis (IMP); G-protein coupled receptor signaling pathway (IMP); GTP catabolic process (IBA); negative regulation of blood pressure (IMP); negative regulation of renal sodium excretion (IMP); positive regulation of cAMP biosynthetic process (IMP); positive regulation of protein phosphorylation (IMP); positive regulation of sodium ion transport (IMP); regulation of transcription from RNA polymerase II promoter (IMP); sensory perception of chemical stimulus (IBA)
GO component: cell junction (IEA); cytoplasm (IDA); cytoplasmic vesicle (IEA); cytosol (IDA); endosome (IDA); extracellular region (IEA); heterotrimeric G-protein complex (IDA); membrane (IDA); membrane raft (IDA); plasma membrane (IDA); ruffle (IDA); synapse (IEA); vesicle (IDA)
Domains: Neuroendocrine-specific golgi P55

This is Gnas, GNAS complex locus (Rattus norvegicus).